Orthoherpesviridae alkaline exonuclease
KEGG ortholog K27469

Functional classification:
* KEGG Orthology (KO) > Not Included in Pathway or Brite > Unclassified: genetic information processing > Viral proteins
